Caption: Dysregulation of the autophagic pathway in AD. The figure illustrates key impairments in this major cellular clearance mechanism. In AD, the initiation of autophagy (via ULK1 complex and TFEB activation) and the formation of autophagosomes are disrupted. This leads to the accumulation of defective autolysosomes, which fail to degrade their cargo. Consequently, there is a harmful buildup of Aβ peptides and hyperphosphorylated tau proteins, alongside damaged organelles. These accumulations contribute significantly to synaptic dysfunction and neuronal loss, hallmark features of AD pathogenesis
Paper: Alzheimer’s Disease: From Molecular Mechanisms to Promising Therapeutic Strategies. Anna V. Ivanova, et al. Int J Mol Sci. 2025 Oct;26(19). PMC12524813, F9
Pathway figure: Dysregulation of the autophagic pathway in AD
